LPS lipid A biosynthesis in Bifidobacterium longum (strain DJO10A)

Class: Bacterial outer membrane biogenesis

Member: Bifunctional protein GlmU, gene glmU (BLD_0718), UniProt B3DSP5, EC 2.7.7.23, 2.3.1.157
  alpha-D-glucosamine 1-phosphate + acetyl-CoA = N-acetyl-alpha-D-glucosamine 1-phosphate + CoA + H(+) [RHEA:13725]
  N-acetyl-alpha-D-glucosamine 1-phosphate + UTP + H(+) = UDP-N-acetyl-alpha-D-glucosamine + diphosphate [RHEA:13509]
  Cofactors: Mg(2+)
  Location: Cytoplasm
  Evidence for the pathway: by sequence model
